Organism: Homo sapiens

Complexes listed under this subunit:
Estradiol_byCYP19A1: [this subunit] [CellChatDB, CellPhoneDB]

Subunit: CYP19A1